Organism: not recorded

Reactions catalysed
7,9,12-Decaketide intermediate 2 <=> 7,9,12-Decaketide intermediate 3 + 2 Water

Enzyme or complex: bifunctional aromatase (cyclase/dehydratase) (SnoaE, snoaE, UniProt Q54490)